Reduced, Prostaglandins, ovary
Key event 685, AOP-Wiki

Level of organisation: Organ
Organ: female gonad
Component: object prostaglandin (CHEBI:26333), action decreased
Upstream events: Inhibition, Cyclooxygenase activity
Downstream events: Decrease, Ovulation

Part of:
- Cyclooxygenase inhibition leading to reproductive dysfunction (AOP 63, as key event)